Ubiquinone biosynthesis in Azotobacter vinelandii (strain DJ / ATCC BAA-1303)

Class: Cofactor biosynthesis

Member: 3-demethoxyubiquinol 3-hydroxylase, gene coq7 (Avin_46070), UniProt C1DHY3, EC 1.14.99.60
  a 5-methoxy-2-methyl-3-(all-trans-polyprenyl)benzene-1,4-diol + AH2 + O2 = a 3-demethylubiquinol + A + H2O [RHEA:50908]
  Cofactors: Fe cation
  Location: Cell membrane; Peripheral membrane protein
  Function: Catalyzes the hydroxylation of 2-nonaprenyl-3-methyl-6-methoxy-1,4-benzoquinol during ubiquinone biosynthesis.
  Evidence for the pathway: by sequence model
Member: 4-hydroxybenzoate octaprenyltransferase, gene ubiA (Avin_48510), UniProt C1DK47, EC 2.5.1.39
  all-trans-octaprenyl diphosphate + 4-hydroxybenzoate = 4-hydroxy-3-(all-trans-octaprenyl)benzoate + diphosphate [RHEA:27782]
  Cofactors: Mg(2+)
  Location: Cell inner membrane; Multi-pass membrane protein
  Evidence for the pathway: by sequence model
Member: 3-octaprenyl-4-hydroxybenzoate carboxy-lyase, gene ubiD (Avin_47400), UniProt C1DJ26, EC 4.1.1.98
  a 4-hydroxy-3-(all-trans-polyprenyl)benzoate + H(+) = a 2-(all-trans-polyprenyl)phenol + CO2 [RHEA:41680]
  Cofactors: prenylated FMN, Mn(2+)
  Location: Cell membrane; Peripheral membrane protein
  Function: Catalyzes the decarboxylation of 3-octaprenyl-4-hydroxy benzoate to 2-octaprenylphenol, an intermediate step in ubiquinone biosynthesis.
  Evidence for the pathway: by sequence model
Member: Ubiquinone/menaquinone biosynthesis C-methyltransferase UbiE, gene ubiE (Avin_45410), UniProt C1DHS2, EC 2.1.1.163, 2.1.1.201
  a 2-demethylmenaquinol + S-adenosyl-L-methionine = a menaquinol + S-adenosyl-L-homocysteine + H(+) [RHEA:42640]
  a 2-methoxy-6-(all-trans-polyprenyl)benzene-1,4-diol + S-adenosyl-L-methionine = a 5-methoxy-2-methyl-3-(all-trans-polyprenyl)benzene-1,4-diol + S-adenosyl-L-homocysteine + H(+) [RHEA:28286]
  Evidence for the pathway: by sequence model
Member: Ubiquinone biosynthesis O-methyltransferase, gene ubiG (Avin_15760), UniProt C1DRQ3, EC 2.1.1.222, 2.1.1.64
  a 3-demethylubiquinol + S-adenosyl-L-methionine = a ubiquinol + S-adenosyl-L-homocysteine + H(+) [RHEA:44380]
  a 3-(all-trans-polyprenyl)benzene-1,2-diol + S-adenosyl-L-methionine = a 2-methoxy-6-(all-trans-polyprenyl)phenol + S-adenosyl-L-homocysteine + H(+) [RHEA:31411]
  Evidence for the pathway: by sequence model
Regulator: Probable protein kinase UbiB, gene ubiB (Avin_45430), UniProt C1DHS4, EC 2.7.-.-
  Location: Cell inner membrane; Multi-pass membrane protein
  Function: Is probably a protein kinase regulator of UbiI activity which is involved in aerobic coenzyme Q (ubiquinone) biosynthesis.
